Compound: Isobrucein B
KEGG compound C08770

[Properties]
- Formula: C23H28O11
- Exact mass: 480.1632
- Mol weight: 480.46

[Classification]
- Phytochemical compounds > Terpenoids > Triterpenoids (C30) > Dammarenes

[Cross-references]
- CAS: 53663-03-9
- PubChem: 10963
- KNApSAcK: C00003718
- NIKKAJI: J20.706C
